2-hydroxy-1a-methyl-7a-[(2E,6E)-farnesyl]-1a,2-dihydrooxireno[2,3-b]quinolin-7(7aH)-one (cpd32821) in ModelSEED biochemistry

formula C25H33NO3, charge 0, mass 395.541; SMILES CC(C)=CCC/C(C)=C/CC/C(C)=C/CC12OC1(C)N(O)c1ccccc1C2=O; InChIKey FORHHPRBEFTLRM-YEFHWUCQSA-N

Synonyms: 2-hydroxy-1a-methyl-7a-[(2E,6E)-3,7,11-trimethyldodeca-2,6,10-trien-1-yl]-1a,7a-dihydrooxireno[b]quinolin-7(2H)-one; aurachin C 2,3-epoxide; aurachin C epoxide; aurachin-C 2,3-epoxide; aurachin-C epoxide

MetaCyc CPD-15913; ChEBI 90889

Formed in:
- O2 + H+ + aurachin-C + NADH-P-OR-NOP <=> H2O + NAD-P-OR-NOP + 2-hydroxy-1a-methyl-7a-[(2E,6E)-farnesyl]-1a,2-dihydrooxireno[2,3-b]quinolin-7(7aH)-one (rxn42727)
- NADPH + O2 + H+ + aurachin-C => H2O + NADP + 2-hydroxy-1a-methyl-7a-[(2E,6E)-farnesyl]-1a,2-dihydrooxireno[2,3-b]quinolin-7(7aH)-one (rxn52734)
- NADH + O2 + H+ + aurachin-C => H2O + NAD + 2-hydroxy-1a-methyl-7a-[(2E,6E)-farnesyl]-1a,2-dihydrooxireno[2,3-b]quinolin-7(7aH)-one (rxn52735)
Consumed in:
- 2-hydroxy-1a-methyl-7a-[(2E,6E)-farnesyl]-1a,2-dihydrooxireno[2,3-b]quinolin-7(7aH)-one <=> 4-hydroxy-2-methyl-4-[(2E,6E)-3,7,11-trimethyldodeca-2,6,10-trien-1-yl]quinolin-3(4H)-one 1-oxide (rxn47172)